(9Z,12Z)-octadecadienoyl-CoA + AH2 + O2 = (9Z,12Z,15Z)-octadecatrienoyl-CoA + A + 2 H2O
Rhea reaction RHEA:36891

Left side:
- (9Z,12Z)-octadecadienoyl-CoA [linoleoyl-CoA(4−)]: CHEBI:57383; formula C39H62N7O17P3S, charge -4; SMILES CCCCC/C=C\C/C=C\CCCCCCCC(=O)SCCNC(=O)CCNC(=O)[C@H](O)C(C)(C)COP(=O)([O-])OP(=O)([O-])OC[C@H]1O[C@@H](n2cnc3c(N)ncnc32)[C@H](O)[C@@H]1OP(=O)([O-])[O-]
- AH2 [hydrogen donor]: CHEBI:17499; formula H2R, charge 0; SMILES [H]*[H]
- O2 [dioxygen]: CHEBI:15379; formula O2, charge 0; SMILES O=O
Right side:
- (9Z,12Z,15Z)-octadecatrienoyl-CoA [α-linolenoyl-CoA(4−)]: CHEBI:74034; formula C39H60N7O17P3S, charge -4; SMILES CC/C=C\C/C=C\C/C=C\CCCCCCCC(=O)SCCNC(=O)CCNC(=O)[C@H](O)C(C)(C)COP(=O)([O-])OP(=O)([O-])OC[C@H]1O[C@@H](n2cnc3c(N)ncnc32)[C@H](O)[C@@H]1OP(=O)([O-])[O-]
- A [hydrogen acceptor]: CHEBI:13193; formula R, charge 0; SMILES *
- 2 x H2O [water]: CHEBI:15377; formula H2O, charge 0; SMILES O
Reaction SMILES (left to right): CCCCC/C=C\C/C=C\CCCCCCCC(=O)SCCNC(=O)CCNC(=O)[C@H](O)C(C)(C)COP(=O)([O-])OP(=O)([O-])OC[C@H]1O[C@@H](N2C=NC3=C2N=CN=C3N)[C@H](O)[C@@H]1OP(=O)([O-])[O-].[H]*[H].O=O>>CC/C=C\C/C=C\C/C=C\CCCCCCCC(=O)SCCNC(=O)CCNC(=O)[C@H](O)C(C)(C)COP(=O)([O-])OP(=O)([O-])OC[C@H]1O[C@@H](N2C=NC3=C2N=CN=C3N)[C@H](O)[C@@H]1OP(=O)([O-])[O-].*.[H]O[H].[H]O[H]
Status: approved, chemically balanced.
General form of 1 reaction(s):
- (9Z,12Z)-octadecadienoyl-CoA + 2 Fe(II)-[cytochrome b5] + O2 + 2 H(+) = (9Z,12Z,15Z)-octadecatrienoyl-CoA + 2 Fe(III)-[cytochrome b5] + 2 H2O (RHEA:66040)

Literature: PMID:9037020
